Type: protein
Organism: Homo sapiens

Curated causal relations that act on it:
1. TFEB (Transcription factor EB) increases the expression of [this protein] by transcriptional regulation (indirect).
  Evidence (PMID 33176151): Genes responsive to high, sustained levels of nuclear TFEB induced by Torin treatment included CTSF, NPC2, BLOC1S3, and BLOC1S2, which function in lysosomal degradation, transport, and biogenesis; NDUFS4, NDUFA13, NDUFA8, NDUFA1, [this protein], and NDUFAF2, subunits of mitochondrial NADH dehydrogenase; PPARG and PPARGC1A, a nuclear receptor and co-factor regulating lipid metabolism; and BHLHE40 and BHLHE41, two transcriptional repressors (Figures 4B and 4D; Table S4).

Regulated entity: NDUFB10
Identifier: O96000
Protein name: NADH dehydrogenase [ubiquinone] 1 beta subcomplex subunit 10